Organism: Xanthobacter versatilis

Sub-pathway: 1-deoxy-D-xylulose 5-phosphate from D-glyceraldehyde 3-phosphate and pyruvate
Step 1 of 1: 1-deoxy-D-xylulose-5-phosphate synthase, gene dxs (Xaut_4733), UniProt A7IPK6, EC 2.2.1.7
  D-glyceraldehyde 3-phosphate + pyruvate + H(+) = 1-deoxy-D-xylulose 5-phosphate + CO2 [RHEA:12605]
  Cofactors: Mg(2+), thiamine diphosphate
  Function: Catalyzes the acyloin condensation reaction between C atoms 2 and 3 of pyruvate and glyceraldehyde 3-phosphate to yield 1-deoxy-D-xylulose-5-phosphate (DXP).
  Evidence for the pathway: by sequence model

Pathway: 1-deoxy-D-xylulose 5-phosphate biosynthesis (metabolic intermediate biosynthesis) in Xanthobacter versatilis.
